kcnk17 (ZFIN:ZDB-GENE-120113-3)
Organism: Danio rerio
Type: Gene Ontology causal activity model

Annotated activities:
- kcnk17 has open rectifier potassium channel activity [PMID 29753045]